lens development in camera-type eye enabled by plod3 Drer
GO-CAM causal activity model. Organism: Danio rerio.

Activities:
1. activity of plod3 [PMID 37947618]
   is causally upstream of or within lens development in camera-type eye [PMID 37947618]

Gene products: plod3